gnt1
Dictyostelium discoideum, Gene Ontology annotations (dictyBase)

Regulator gene: DDB_G0275699, GlcNAc transferase

Targets (2):
- fpaA (P52285), cytosolic glycoprotein FP21: target of Skp1-protein-hydroxyproline N-acetylglucosaminyltransferase activity, direct assay, PMID 21247092
- Q557E4: target of Skp1-protein-hydroxyproline N-acetylglucosaminyltransferase activity, direct assay, PMID 21247092
